Organism: Homo sapiens
Location: Cytoplasm; Cytoplasm; Cytoplasm; perinuclear region; cytoskeleton; cytoskeleton; spindle; centrosome
General function: Involved in protein binding
Specific function: Plays a role in neurofilament network integrity. May be involved in modulating axonal architecture during development and in the adult. In vitro, increases the susceptibility of neurofilament-H to calcium-dependent proteases. May also function in modulating the keratin network in skin. Activates the MAPK and Elk-1 signal transduction pathway
Domains: Synuclein (PF01387)

Associated metabolites
Calcium; Fe2+

Gene Ontology
Component: cell part; intracellular part; cytoplasm

References
PMID 15489334, PMID 18669648, PMID 10852916, PMID 9044857, PMID 9700196, PMID 9737786, PMID 11746666

Protein: Gamma-synuclein (gene SNCG, UniProt O76070, HMDBP08037, locus 10q23.2-q23.3); also called Breast cancer-specific gene 1 protein, Persyn, SR, Synoretin